Reaction: Valyl-Leucyl-amide + hydroxylamine = Valyl-Leucyl-hydroxamic acid + NH4(+)
Not balanced or not checked.

The same reaction in each source database:
- SABIO-RK: Hydroxylamine + Valyl-Leucyl-amide = NH3 + Valyl-Leucyl-hydroxamic acid

Names: dipeptidyl-peptidase I
EC numbers: 3.4.14.1 (dipeptidyl-peptidase I)
Source identifiers: SABIO-RK 10981
MetaNetX MNXR130200
